TNKS2 (tankyrase, TRF1-interacting ankyrin-related ADP-ribose polymerase 2)
Signalling relations curated in SPIKE. Organism: Homo sapiens.

- Interacts with: ZNF512B (Y2H) [PMID 15231748]